Reactions of EC class 2.4.1 outside named pathways (BKMS-react) (part 5 of 7)

- neolactotriaosylceramide beta-1,4-galactosyltransferase (EC 2.4.1.275): UDP-alpha-D-galactose + N-acetyl-beta-D-galactosaminyl-(1->3)-beta-D-galactosyl-(1->4)-beta-D-glucosyl-(1<->1)-ceramide = UDP + beta-D-galactosyl-(1->4)-N-acetyl-beta-D-galactosaminyl-(1->3)-beta-D-galactosyl-(1->4)-D-glucosyl-(1<->1)-ceramide
   note: natural substrates, generic
   ids: BRENDA BS415781
- UDP-Gal:alpha-D-GlcNAc-diphosphoundecaprenol beta-1,3-galactosyltransferase (EC 2.4.1.303): UDP-alpha-D-galactose + N-acetyl-alpha-D-glucosaminyl-diphospho-ditrans,octacis-undecaprenol = UDP + beta-D-Gal-beta-(1->3)-alpha-D-GlcNAc-diphospho-ditrans,octacis-undecaprenol
   note: natural substrates
   ids: BRENDA BS422087
- glucuronosyltransferase (EC 2.4.1.17): UDP-alpha-D-glucuronate + 3-hydroxyflavone = UDP + 3-[(beta-D-glucopyranurnosyl)oxy]-flavone
   note: natural substrates
   ids: BRENDA BS399053
- flavonol-3-O-glucuronosyltransferase (EC 2.4.1.B71): UDP-glucuronate + a flavonol = UDP + a flavonol 3-O-beta-D-glucuronoside
   note: natural substrates, generic
   ids: BRENDA BR51672
- flavanone 7-O-glucoside 2''-O-beta-L-rhamnosyltransferase (EC 2.4.1.236): UDP-L-rhamnose + diosmetin 7-O-glucoside = UDP + diosmetin 7-O-[beta-L-rhamnosyl-(1-2)-beta-D-glucoside]
   note: natural substrates
   ids: BRENDA BS422122
- alpha-1,6-mannosyl-glycoprotein 6-beta-N-acetylglucosaminyltransferase (EC 2.4.1.155): UDP-N-acetyl-D-glucosamine + N-acetyl-D-glucosaminyl-1,2-alpha-D-mannosyl-1,3(6)-(N-acetyl-D-glucosaminyl-1,2-alpha-D-mannosyl-1,6(3))-beta-D-mannosyl-1,4-N-acetyl-D-glucosaminyl-L-Asn = UDP + N-acetyl-D-glucosaminyl-1,2-(N-acetyl-D-glucosaminyl-1,6)-1,2-alpha-D-mannosyl-1,3(6)-(N-acetyl-D-glucosaminyl-1,2-alpha-D-mannosyl-1,6(3))-beta-D-mannosyl-1,4-N-acetyl-D-glucosaminyl-L-Asn
   note: natural substrates
   ids: BRENDA BS422130
- dolichyl N-acetyl-alpha-D-glucosaminyl phosphate 3-beta-D-2,3-diacetamido-2,3-dideoxy-beta-D-glucuronosyltransferase (EC 2.4.1.335): UDP-2,3-diacetamido-2,3-dideoxy-alpha-D-glucuronate + dolichyl N-acetyl-alpha-D-glucosaminyl phosphate = UDP + dolichyl 3-O-(2,3-diacetamido-2,3-dideoxy-beta-D-glucuronsyl)-N-acetyl-alpha-D-glucosaminyl phosphate
   note: natural substrates, polymer
   ids: BRENDA BS431232
- glucuronosyltransferase (EC 2.4.1.17): UDP-glucuronate + 6-gingerol = UDP + 6-gingerol 4'-O-beta-D-glucuronoside
   note: natural substrates
   ids: BRENDA BS434861
- glucuronosyltransferase (EC 2.4.1.17): UDP-glucuronate + (E)-2,4-dimethoxy-6-(4-methoxystyryl)benzaldehyde oxime = UDP + 1-O-[(E)-2,4-dimethoxy-6-(4-methoxystyryl)benzaldehyde oxime]-beta-D-glucuronate
   note: natural substrates
   ids: BRENDA BS434855
- glucuronosyltransferase (EC 2.4.1.17): UDP-glucuronate + 10-gingerol = UDP + 10-gingerol 4'-O-beta-D-glucuronoside
   note: natural substrates
   ids: BRENDA BS434857
- glucuronosyltransferase (EC 2.4.1.17): UDP-glucuronate + 10-gingerol = UDP + 10-gingerol 5-O-beta-D-glucuronoside
   note: natural substrates
   ids: BRENDA BS434858
- glucuronosyltransferase (EC 2.4.1.17): UDP-glucuronate + 3-epideacetycinobufagin = UDP + 3-epideacetycinobufagin 3-beta-D-glucuronoside
   note: natural substrates
   ids: BRENDA BS434860
- alpha-1,6-mannosyl-glycoprotein 2-beta-N-acetylglucosaminyltransferase (EC 2.4.1.143): UDP-N-acetyl-alpha-D-glucosamine + beta-D-GlcNAc-(1->2)-alpha-D-Man-(1->3)-[alpha-D-Man-(1->6)]-beta-D-Man-(1->4)-beta-D-GlcNAc-(1->4)-beta-D-GlcNAc-N-Asn-[protein] = UDP + beta-D-GlcNAc-(1->2)-alpha-D-Man-(1->3)-[beta-D-GlcNAc-(1->2)-alpha-D-Man-(1->6)]-beta-D-Man-(1->4)-beta-D-GlcNAc-(1->4)-beta-D-GlcNAc-N-Asn-[protein]
   note: natural substrates
   ids: BRENDA BR48048
- xylosylprotein 4-beta-galactosyltransferase (EC 2.4.1.133): UDP-alpha-D-galactose + 2-naphthyl beta-D-xylopyranoside = UDP + 4-beta-D-galactosyl-2-naphthyl-beta-D-xylopyranoside
   note: natural substrates
   ids: BRENDA BS434823
- glucuronosyltransferase (EC 2.4.1.17): UDP-glucuronate + 6-gingerol = UDP + 6-gingerol 5-O-beta-D-glucuronoside
   note: natural substrates
   ids: BRENDA BS434862
- glucuronosyltransferase (EC 2.4.1.17): UDP-glucuronate + 8-gingerol = UDP + 8-gingerol 4'-O-beta-D-glucuronoside
   note: natural substrates
   ids: BRENDA BS434865
- glucuronosyltransferase (EC 2.4.1.17): UDP-glucuronate + 8-gingerol = UDP + 8-gingerol 5-O-beta-D-glucuronoside
   note: natural substrates
   ids: BRENDA BS434864
- glucuronosyltransferase (EC 2.4.1.17): UDP-glucuronate + tamoxifen = UDP + tamoxifen N-beta-D-glucuronoside
   note: natural substrates
   ids: BRENDA BS434876
- lactosylceramide 4-alpha-galactosyltransferase (EC 2.4.1.228): UDP-galactose + beta-D-galactosyl-(1-4)-D-glucosyl-(1-1)-ceramide = UDP + alpha-D-galactosyl-(1-4)-beta-D-galactosyl-(1-4)-D-glucosyl-(1-1)-ceramide
   note: natural substrates, generic
   ids: BRENDA BS399102
- alpha-1,3-mannosyl-glycoprotein 4-beta-N-acetylglucosaminyltransferase (EC 2.4.1.145): UDP-N-acetyl-alpha-D-glucosamine + beta-D-GlcNAc-(1->2)-alpha-D-Man-(1->3)-[beta-D-GlcNAc-(1->2)-alpha-D-Man-(1->6)]-beta-D-Man-(1->4)-beta-D-GlcNAc-(1->4)-beta-D-GlcNAc-N-Asn-[protein] = UDP + beta-D-GlcNAc-(1->2)-[beta-D-GlcNAc-(1->4)]-alpha-D-Man-(1->3)-[beta-D-GlcNAc-(1->2)-alpha-D-Man-(1->6)]-beta-D-Man-(1->4)-beta-D-GlcNAc-(1->4)-beta-D-GlcNAc-N-Asn-[protein]
   note: natural substrates
   ids: BRENDA BR47460
- alpha-1,6-mannosyl-glycoprotein 6-beta-N-acetylglucosaminyltransferase (EC 2.4.1.155): UDP-N-acetyl-alpha-D-glucosamine + beta-D-GlcNAc-(1->2)-[beta-D-GlcNAc-(1->4)]-alpha-D-Man-(1->3)-[beta-D-GlcNAc-(1->2)-alpha-D-Man-(1->6)]-beta-D-Man-(1->4)-beta-D-GlcNAc-(1->4)-beta-D-GlcNAc-N-Asn-[protein] = UDP + beta-D-GlcNAc-(1->2)-[beta-D-GlcNAc-(1->4)]-alpha-D-Man-(1->3)-[beta-D-GlcNAc-(1->2)-[beta-D-GlcNAc-(1->6)]-alpha-D-Man-(1->6)]-beta-D-Man-(1->4)-beta-D-GlcNAc-(1->4)-beta-D-GlcNAc-N-Asn-[protein]
   note: natural substrates
   ids: BRENDA BR47550
- xylosylprotein 4-beta-galactosyltransferase (EC 2.4.1.133): UDPgalactose + O-beta-D-xylosylprotein = UDP + 4-beta-D-galactosyl-O-beta-D-xylosylprotein
   note: natural substrates, protein
   ids: BRENDA BS370428
- rhamnogalacturonan I rhamnosyltransferase (EC 2.4.1.351): UDP-beta-L-rhamnose + alpha-D-galacturonosyl-[(1->2)-alpha-L-rhamnosyl-(1->4)-alpha-D-galacturonosyl]n = UDP + [(1->2)-alpha-L-rhamnosyl-(1->4)-alpha-D-galacturonosyl]n+1
   note: natural substrates, generic
   ids: BRENDA BR52321
- beta-1,4-mannosyl-glycoprotein 4-beta-N-acetylglucosaminyltransferase (EC 2.4.1.144): UDP-N-acetyl-alpha-D-glucosamine + beta-D-GlcNAc-(1->2)-alpha-D-Man-(1->3)-[beta-D-GlcNAc-(1->2)-alpha-D-Man-(1->6)]-beta-D-Man-(1->4)-beta-D-GlcNAc-(1->4)-beta-D-GlcNAc-N-Asn-[protein] = UDP + beta-D-GlcNAc-(1->2)-alpha-D-Man-(1->3)-[beta-D-GlcNAc-(1->2)-alpha-D-Man-(1->6)]-[beta-D-GlcNAc-(1->4)]-beta-D-Man-(1->4)-beta-D-GlcNAc-(1->4)-beta-D-GlcNAc-N-Asn-[protein]
   note: natural substrates
   ids: BRENDA BR47517
- alpha-1,6-mannosyl-glycoprotein 4-beta-N-acetylglucosaminyltransferase (EC 2.4.1.201): UDP-N-acetyl-alpha-D-glucosamine + beta-D-GlcNAc-(1->2)-[beta-D-GlcNAc-(1->4)]-alpha-D-Man-(1->3)-[beta-D-GlcNAc-(1->2)-[beta-D-GlcNAc-(1->6)]-alpha-D-Man-(1->6)]-beta-D-Man-(1->4)-beta-D-GlcNAc-(1->4)-beta-D-GlcNAc-N-Asn-[protein] = UDP + beta-D-GlcNAc-(1->2)-[beta-D-GlcNAc-(1->4)]-alpha-D-Man-(1->3)-[beta-D-GlcNAc-(1->2)-[beta-D-GlcNAc-(1->4)]-[beta-D-GlcNAc-(1->6)]-alpha-D-Man-(1->6)]-beta-D-Man-(1->4)-beta-D-GlcNAc-(1->4)-beta-D-GlcNAc-N-Asn-[protein]
   note: natural substrates
   ids: BRENDA BR47519
- alpha-1,3-mannosyl-glycoprotein 2-beta-N-acetylglucosaminyltransferase (EC 2.4.1.101): UDP-N-acetyl-alpha-D-glucosamine + Man5GlcNAc2-[protein] = UDP + Man5GlcNAc3-[protein]
   note: natural substrates
   ids: BRENDA BR44134
- glucosyl-dolichyl phosphate glucuronosyltransferase (EC 2.4.1.356): UDP-alpha-D-glucuronate + an archaeal dolichyl beta-D-glucosyl phosphate = UDP + an archaeal dolichyl beta-D-glucuronosyl-(1->3)-beta-D-glucosyl phosphate
   note: natural substrates, generic
   ids: BRENDA BS444421
- alpha-1,3-mannosyl-glycoprotein 2-beta-N-acetylglucosaminyltransferase (EC 2.4.1.101): UDP-N-acetyl-D-glucosamine + 3-(alpha-D-mannosyl)-beta-D-mannosyl-R = UDP + 3-(2-[N-acetyl-beta-D-glucosaminyl]-alpha-D-mannosyl)-beta-D-mannosyl-R
   note: natural substrates, generic
   ids: BRENDA BS386751
- triptophenolide beta-glucosyltransferase (EC 2.4.1.B79): UDP-beta-D-glucose + triptophenolide = UDP + triptophenolide 14-O-beta-D-glucopyranoside
   note: natural substrates
   ids: BRENDA BR53145
- galactofuranosylgalactofuranosylrhamnosyl-N-acetylglucosaminyl-diphospho-decaprenol beta-1,5/1,6-galactofuranosyltransferase (EC 2.4.1.288): UDP-alpha-D-galactofuranose + D-galactofuranosyl-(1->6)-beta-D-galactofuranose = UDP + D-galactofuranosyl-(1->5)-beta-D-galactofuranosyl-(1->6)-beta-D-galactofuranose
   note: natural substrates
   ids: BRENDA BS457273
- soyasaponin III glucosyltransferase (EC 2.4.1.B82): UDP-beta-D-glucose + soyasaponin Bc' = UDP + soyasaponin Bx
   note: natural substrates
   ids: BRENDA BS457297
- galactofuranosylgalactofuranosylrhamnosyl-N-acetylglucosaminyl-diphospho-decaprenol beta-1,5/1,6-galactofuranosyltransferase (EC 2.4.1.288): UDP-alpha-D-galactofuranose + D-galactofuranosyl-(1->6)-beta-D-galactofuranosyl-(1->5)-beta-D-galactofuranosyl-(1->6)-beta-D-galactofuranose = UDP + D-galactofuranosyl-(1->5)-beta-D-galactofuranosyl-(1->6)-beta-D-galactofuranosyl-(1->5)-beta-D-galactofuranosyl-(1->6)-beta-D-galactofuranose
   note: natural substrates
   ids: BRENDA BS457275
- galactofuranosylgalactofuranosylrhamnosyl-N-acetylglucosaminyl-diphospho-decaprenol beta-1,5/1,6-galactofuranosyltransferase (EC 2.4.1.288): UDP-alpha-D-galactofuranose + D-galactofuranosyl-(1->6)-beta-D-galactofuranosyl-(1->5)-beta-D-galactofuranose = UDP + D-galactofuranosyl-(1->5)-beta-D-galactofuranosyl-(1->6)-beta-D-galactofuranosyl-(1->5)-beta-D-galactofuranose
   note: natural substrates
   ids: BRENDA BS457274
- alpha-1,6-mannosyl-glycoprotein 6-beta-N-acetylglucosaminyltransferase (EC 2.4.1.155): UDP-N-acetyl-alpha-D-glucosamine + beta-D-GlcNAc-(1->2)-[beta-D-GlcNAc-(1->4)]-alpha-D-Man-(1->3)-[beta-D-GlcNAc-(1->2)-alpha-D-Man-(1->6)]-beta-D-Man-(1->4)-beta-D-GlcNAc-(1->4)-beta-D-GlcNAc-N-Asn-[TIMP-1] = UDP + beta-D-GlcNAc-(1->2)-[beta-D-GlcNAc-(1->4)]-alpha-D-Man-(1->3)-[beta-D-GlcNAc-(1->2)-[beta-D-GlcNAc-(1->6)]-alpha-D-Man-(1->6)]-beta-D-Man-(1->4)-beta-D-GlcNAc-(1->4)-beta-D-GlcNAc-N-Asn-[TIMP-1]
   note: natural substrates
   ids: BRENDA BS457350
- alpha-1,3-mannosyl-glycoprotein 4-beta-N-acetylglucosaminyltransferase (EC 2.4.1.145): UDP-N-acetyl-alpha-D-glucosamine + beta-D-GlcNAc-(1->2)-alpha-D-Man-(1->3)-[beta-D-GlcNAc-(1->2)-alpha-D-Man-(1->6)]-beta-D-Man-(1->4)-beta-D-GlcNAc-(1->4)-beta-D-GlcNAc-N-Asn-[lysosome-associated membrane glycoprotein 2] = UDP + beta-D-GlcNAc-(1->2)-[beta-D-GlcNAc-(1->4)]-alpha-D-Man-(1->3)-[beta-D-GlcNAc-(1->2)-alpha-D-Man-(1->6)]-beta-D-Man-(1->4)-beta-D-GlcNAc-(1->4)-beta-D-GlcNAc-N-Asn-[lysosome-associated membrane glycoprotein 2]
   note: natural substrates
   ids: BRENDA BS457345
- beta-1,4-mannosyl-glycoprotein 4-beta-N-acetylglucosaminyltransferase (EC 2.4.1.144): UDP-N-acetyl-alpha-D-glucosamine + beta-D-GlcNAc-(1->2)-alpha-D-Man-(1->3)-[beta-D-GlcNAc-(1->2)-alpha-D-Man-(1->6)]-beta-D-Man-(1->4)-beta-D-GlcNAc-(1->4)-beta-D-GlcNAc-N-Asn-[Notch receptor] = UDP + beta-D-GlcNAc-(1->2)-alpha-D-Man-(1->3)-[beta-D-GlcNAc-(1->2)-alpha-D-Man-(1->6)]-[beta-D-GlcNAc-(1->4)]-beta-D-Man-(1->4)-beta-D-GlcNAc-(1->4)-beta-D-GlcNAc-N-Asn-[Notch receptor]
   note: natural substrates
   ids: BRENDA BS457346
- alpha-1,6-mannosyl-glycoprotein 2-beta-N-acetylglucosaminyltransferase (EC 2.4.1.143): UDP-alpha-D-GlcNAc + beta-D-GlcNAc-(1->2)-alpha-D-Man-(1->3)-[alpha-D-Man-(1->6)]-beta-D-Man-(1->4)-beta-D-GlcNAc-(1->4)-beta-D-GlcNAc-N-Asn-[VSG221 protein] = UDP + beta-D-GlcNAc-(1->2)-alpha-D-Man-(1->3)-[beta-D-GlcNAc-(1->2)-alpha-D-Man-(1->6)]-beta-D-Man-(1->4)-beta-D-GlcNAc-(1->4)-beta-D-GlcNAc-N-Asn-[VSG221 protein]
   note: natural substrates
   ids: BRENDA BS457280
- galactofuranosylgalactofuranosylrhamnosyl-N-acetylglucosaminyl-diphospho-decaprenol beta-1,5/1,6-galactofuranosyltransferase (EC 2.4.1.288): UDP-alpha-D-galactofuranose + D-galactofuranosyl-(1->5)-beta-D-galactofuranosyl-(1->6)-beta-D-galactofuranose = UDP + D-galactofuranosyl-(1->6)-beta-D-galactofuranosyl-(1->5)-beta-D-galactofuranosyl-(1->6)-beta-D-galactofuranose
   note: natural substrates
   ids: BRENDA BS457272
- glucuronosyltransferase (EC 2.4.1.17): UDP-D-glucuronate + ursodeoxycholic acid = UDP + hyodeoxycholic acid 6-O-glucuronoside
   note: natural substrates
   ids: BRENDA BS399094
- glucuronosyltransferase (EC 2.4.1.17): UDP-D-glucuronate + deoxycholic acid = UDP + hyodeoxycholic acid 6-O-glucuronoside
   note: natural substrates
   ids: BRENDA BS399071
- glucuronosyltransferase (EC 2.4.1.17): UDP-D-glucuronate + chenodeoxycholic acid = UDP + hyodeoxycholic acid 6-O-glucuronoside
   note: natural substrates
   ids: BRENDA BS399065
- rhamnopyranosyl-N-acetylglucosaminyl-diphospho-decaprenol beta-1,4/1,5-galactofuranosyltransferase (EC 2.4.1.287): UDP-alpha-D-galactofuranose + beta-D-galactofuranosyl-(1->4)-alpha-L-rhamnopyranosyl-(1->3)-N-acetyl-alpha-D-glucosaminyl-diphospho-trans-octacis-decaprenol = UDP + beta-D-galactofuranosyl-(1->5)-beta-D-galactofuranosyl-(1->4)-alpha-L-rhamnopyranosyl-(1->3)-N-acetyl-alpha-D-glucosaminyl-diphospho-trans-octacis-decaprenol
   note: natural substrates
   ids: BRENDA BR50186
- hyaluronan synthase (EC 2.4.1.212): UDP-alpha-D-glucuronate + N-acetyl-beta-D-glucosaminyl-(1->4)-beta-D-glucuronosyl-(1->3)-[nascent hyaluronan] = UDP + beta-D-glucuronosyl-(1->3)-N-acetyl-beta-D-glucosaminyl-(1->4)-beta-D-glucuronosyl-(1->3)-[nascent hyaluronan]
   note: natural substrates, generic
   ids: BRENDA BR48800
- galactofuranosylgalactofuranosylrhamnosyl-N-acetylglucosaminyl-diphospho-decaprenol beta-1,5/1,6-galactofuranosyltransferase (EC 2.4.1.288): 28 UDP-alpha-D-galactofuranose + beta-D-galactofuranosyl-(1->5)-beta-D-galactofuranosyl-(1->4)-alpha-L-rhamnopyranosyl-(1->3)-N-acetyl-alpha-D-glucosaminyl-diphospho-trans,octacis-decaprenol = 28 UDP + [beta-D-galactofuranosyl-(1->5)-beta-D-galactofuranosyl-(1->6)]14-beta-D-galactofuranosyl-(1->5)-beta-D-galactofuranosyl-(1->4)-alpha-L-rhamnopyranosyl-(1->3)-N-acetyl-alpha-D-glucosaminyl-diphospho-trans,octacis-decaprenol
   note: natural substrates
   ids: BRENDA BR50187
- acetylgalactosaminyl-O-glycosyl-glycoprotein beta-1,3-N-acetylglucosaminyltransferase (EC 2.4.1.147): UDP-N-acetyl-D-glucosamine + N-acetyl-beta-D-galactosaminyl-alpha-R = UDP + N-acetyl-beta-D-glucosaminyl-1,3-N-acetyl-beta-D-galactosaminyl-R
   note: natural substrates, generic
   ids: BRENDA BS370457
- procollagen galactosyltransferase (EC 2.4.1.50): UDP-alpha-D-galactose + [procollagen]-(5R)-5-hydroxy-L-lysine = UDP + [procollagen]-(5R)-5-O-(beta-D-galactosyl)-5-hydroxy-L-lysine
   note: natural substrates
   ids: BRENDA BR44231
- glucuronosyltransferase (EC 2.4.1.17): bilirubin + UDPglucuronate = UDP + bilirubin O-glucuronide
   note: natural substrates
   ids: BRENDA BS370366
- N-acetyllactosaminide 3-alpha-galactosyltransferase (EC 2.4.1.87): UDP-galactose + galactosyl-1,3-N-acetylglucosaminyl-1,3-galactosyl-1,4-glucosyl-1,1-ceramide = UDP + O-alpha-galactosyl-1,3-galactosyl-1,3-N-acetylglucosaminyl-1,3-galactosyl-1,4-glucosyl-1,1-ceramide
   note: natural substrates, generic
   ids: BRENDA BS370385
- N-acetyllactosaminide 3-alpha-galactosyltransferase (EC 2.4.1.87): UDP-galactose + galactosyl-1,3-N-acetylglucosaminyl-1,3-galactosyl-1,4-glucosyl-1,1-ceramide = UDP + O-alpha-galactosyl-1,4-galactosyl-1,3-N-acetylglucosaminyl-1,3-galactosyl-1,4-glucosyl-1,1-ceramide
   note: natural substrates, generic
   ids: BRENDA BS370386
- glucuronosyltransferase (EC 2.4.1.17): UDP-D-glucuronate + trans-4-hydroxytamoxifen = UDP + 4-hydroxytamoxifen beta-D-glucuronoside
   note: natural substrates
   ids: BRENDA BS399093
- glucuronosyltransferase (EC 2.4.1.17): UDP-D-glucuronate + cis-4-hydroxytamoxifen = UDP + 4-hydroxytamoxifen beta-D-glucuronoside
   note: natural substrates
   ids: BRENDA BS399066
- glucuronosyltransferase (EC 2.4.1.17): 2 UDP-D-glucuronate + 2 dexmedetomidine = 2 UDP + dexmedetomidine N1-beta-D-glucuronoside + dexmedetomidine N3-beta-D-glucuronoside
   note: natural substrates
   ids: BRENDA BS399072
- glucuronosyltransferase (EC 2.4.1.17): 2 UDP-D-glucuronate + 2 levomedetomidine = 2 UDP + levomedetomidine N1-beta-D-glucuronoside + dexmedetomidine N3-beta-D-glucuronoside
   note: natural substrates
   ids: BRENDA BS399081
- soyasaponin III glucosyltransferase (EC 2.4.1.B82): UDP-beta-D-glucose + soyasaponin Bb' = UDP + soyasaponin I
   note: natural substrates
   ids: BRENDA BS457296
- soyasaponin III glucosyltransferase (EC 2.4.1.B82): UDP-beta-D-glucose + soyasaponin III = UDP + soyasaponin I
   note: natural substrates
   ids: BRENDA BR53155
- lactosylceramide 4-alpha-galactosyltransferase (EC 2.4.1.228): UDP-galactose + lactosylceramide = UDP + globotriaosylceramide
   note: natural substrates, generic
   ids: BRENDA BS322507
- ursodeoxycholate N-acetylglucosaminyltransferase (EC 2.4.1.B7): UDP-N-acetyl-D-glucosamine + ursodeoxycholate = UDP + 7beta-(N-acetyl-D-glucosaminyl)-ursodeoxycholate
   note: natural substrates
   ids: BRENDA BR49256
- protein O-GlcNAc transferase (EC 2.4.1.255): UDP-N-acetyl-alpha-D-glucosamine + [octamer-binding protein 4]-L-serine = UDP + [protein]-3-O-(N-acetyl-beta-D-glucosaminyl)-L-serine
   note: natural substrates
   ids: BRENDA BS457353
- D-Man-alpha-(1->3)-D-Glc-beta-(1->4)-D-Glc-alpha-1-diphosphoundecaprenol 2-beta-glucuronosyltransferase (EC 2.4.1.264): UDP-glucuronate + D-Man-alpha-(1->3)-D-Glc-beta-(1->4)-D-Glc-alpha-1-diphosphoundecaprenol = UDP + GlcA-beta-(1->2)-D-Man-alpha-(1->3)-D-Glc-beta-(1->4)-D-Glc-alpha-1-diphosphoundecaprenol
   note: natural substrates
   ids: BRENDA BS407437
- hyaluronan synthase (EC 2.4.1.212): UDP-N-acetyl-alpha-D-glucosamine + beta-D-glucuronosyl-(1->3)-N-acetyl-beta-D-glucosaminyl-(1->4)-[nascent hyaluronan] = UDP + N-acetyl-beta-D-glucosaminyl-(1->4)-beta-D-glucuronosyl-(1->3)-N-acetyl-beta-D-glucosaminyl-(1->4)-[nascent hyaluronan]
   note: natural substrates, generic
   ids: BRENDA BR37042
- alpha-1,3-mannosyl-glycoprotein 2-beta-N-acetylglucosaminyltransferase (EC 2.4.1.101): UDP-N-acetyl-D-glucosamine + ovalbumin glycopeptide V = UDP + ovalbumin glycopeptide IIIA
   note: natural substrates, generic
   ids: BRENDA BS321906
- rhamnopyranosyl-N-acetylglucosaminyl-diphospho-decaprenol beta-1,4/1,5-galactofuranosyltransferase (EC 2.4.1.287): UDP-alpha-D-galactofuranose + alpha-L-rhamnopyranosyl-(1->3)-N-acetyl-alpha-D-glucosaminyl-diphospho-trans-octacis-decaprenol = UDP + beta-D-galactofuranosyl-(1->4)-alpha-L-rhamnopyranosyl-(1->3)-N-acetyl-alpha-D-glucosaminyl-diphospho-trans-octacis-decaprenol
   note: natural substrates
   ids: BRENDA BR50185
- lipopolysaccharide N-acetylglucosaminyltransferase (EC 2.4.1.56): UDP-N-acetyl-D-glucosamine + lipooligosacccharide = UDP + N-acetyl-D-glucosaminyllipooligosaccharide
   note: natural substrates, generic, polymer
   ids: BRENDA BS322845
- N-acetylgalactosaminide beta-1,3-galactosyltransferase (EC 2.4.1.122): UDP-galactose + N-acetylgalactosaminide mucin = UDP + beta-D-galactosyl-1,3-N-acetylgalactosaminide mucin
   note: natural substrates, generic
   ids: BRENDA BS355182
- beta-1,4-mannosyl-glycoprotein 4-beta-N-acetylglucosaminyltransferase (EC 2.4.1.144): UDP-N-acetyl-D-glucosamine + E-cadherin = UDP + E-cadherin with bisecting N-acetyl-D-glucosamine
   note: natural substrates
   ids: BRENDA BS370459
- ganglioside galactosyltransferase (EC 2.4.1.62): UDP-alpha-D-galactose + an N-acetyl-beta-D-galactosaminyl-(1->4)-[alpha-N-acetylneuraminyl-(2->3)]-beta-D-galactosyl-(1->4)-beta-D-glucosyl-(1<->1)-ceramide = UDP + a beta-D-galactosyl-(1->3)-N-acetyl-beta-D-galactosaminyl-(1->4)-[alpha-N-acetylneuraminyl-(2->3)]-beta-D-galactosyl-(1->4)-beta-D-glucosyl-(1<->1)-ceramide
   note: natural substrates, generic
   ids: BRENDA BR44239
- mannotetraose 2-alpha-N-acetylglucosaminyltransferase (EC 2.4.1.138): UDP-N-acetyl-alpha-D-glucosamine + alpha-D-Man-(1->3)-alpha-D-Man-(1->2)-alpha-D-Man-(1->2)-D-Man = UDP + alpha-D-Man-(1->3)-[alpha-D-GlcNAc-(1->2)]-alpha-D-Man-(1->2)-alpha-D-Man-(1->2)-D-Man
   note: natural substrates
   ids: BRENDA BR44156
- fucosylgalactoside 3-alpha-galactosyltransferase (EC 2.4.1.37): UDP-D-galactose + fucosylated Skp1 protein = UDP + alpha-D-galactosyl(1-3)-fucosyl-Skp1 protein
   note: natural substrates
   ids: BRENDA BS375341
- alpha-1,6-mannosyl-glycoprotein 6-beta-N-acetylglucosaminyltransferase (EC 2.4.1.155): UDP-N-acetyl-D-glucosamine + epidermal growth factor receptor = UDP + N-acetylglucosamine-beta-1,6-mannose-alpha-1,3-branch of epidermal growth factor receptor
   note: natural substrates
   ids: BRENDA BS375368
- [Skp1-protein]-hydroxyproline N-acetylglucosaminyltransferase (EC 2.4.1.229): UDP-N-acetylglucosamine + polypeptide-hydroxyamino acid = UDP + polypeptide-O-(alpha-N-acetyl-D-glucosaminyl)hydroxyamino acid
   note: natural substrates, generic, protein
   ids: BRENDA BS375370
- [Skp1-protein]-hydroxyproline N-acetylglucosaminyltransferase (EC 2.4.1.229): UDP-N-acetylglucosamine + [Skp1-protein]-hydroxyproline = UDP + [Skp1-protein]-O-(alpha-N-acetyl-D-glucosaminyl)hydroxyproline
   note: natural substrates
   ids: BRENDA BS375371
- N-acetylgalactosaminide beta-1,3-galactosyltransferase (EC 2.4.1.122): UDP-galactose + salivary gland mucin 81 N-acetyl-D-galactosamine = UDP + salivary gland mucin 81 D-galactosyl-1,3-N-acetyl-D-galactosamine
   note: natural substrates
   ids: BRENDA BS378745
- acetylgalactosaminyl-O-glycosyl-glycoprotein beta-1,6-N-acetylglucosaminyltransferase (EC 2.4.1.148): UDP-N-acetyl-D-glucosamine + core 1 oligosaccharide = UDP + core 2 oligosaccharide
   note: natural substrates, generic, polymer
   ids: BRENDA BS378750
- acetylgalactosaminyl-O-glycosyl-glycoprotein beta-1,6-N-acetylglucosaminyltransferase (EC 2.4.1.148): UDP-N-acetyl-D-glucosamine + core 3 oligosaccharide = UDP + core 4 oligosaccharide
   note: natural substrates, generic, polymer
   ids: BRENDA BS378751
- beta-N-acetylglucosaminylglycopeptide beta-1,4-galactosyltransferase (EC 2.4.1.38): UDP-galactose + laminin = UDP + beta-1,4-D-galactosyl-laminin
   note: natural substrates
   ids: BRENDA BS386731
- beta-1,4-mannosyl-glycoprotein 4-beta-N-acetylglucosaminyltransferase (EC 2.4.1.144): UDP-N-acetyl-D-glucosamine + (N-acetyl-beta-D-glucosaminyl-1,2-alpha-D-mannosyl-1,3)-(N-acetyl-beta-D-glucosaminyl-1,2-alpha-D-mannosyl-1,6)-beta-D-mannosyl-1,4-N-acetyl-beta-D-glucosaminyl-R = UDP + N-acetyl-beta-D-glucosaminyl-1,2-alpha-D-mannosyl-1,3-(N-acetyl-beta-D-glucosaminyl-1,2-alpha-D-mannosyl-1,6)-(N-acetyl-beta-D-glucosaminyl-1,4)-beta-D-mannosyl-1,4-N-acetyl-beta-D-glucosaminyl-R
   note: natural substrates, generic
   ids: BRENDA BS355057
- fucosylgalactoside 3-alpha-galactosyltransferase (EC 2.4.1.37): UDP-galactose + blood group antigen H = UDP + alpha-D-galactosyl-blood group antigen H
   note: natural substrates, protein
   ids: BRENDA BS407422
- fucosylgalactoside 3-alpha-galactosyltransferase (EC 2.4.1.37): UDP-galactose + blood group antigen = UDP + alpha-D-galactosyl-blood group antigen
   note: natural substrates, protein
   ids: BRENDA BS407423
- galactosylgalactosylxylosylprotein 3-beta-glucuronosyltransferase (EC 2.4.1.135): UDP-glucuronate + Galbeta(1-3)Galbeta(1-4)Xyl = UDP + GlcAbeta(1-3)-Galbeta(1-3)Galbeta(1-4)Xyl
   note: natural substrates
   ids: BRENDA BS259614
- galactosylgalactosylxylosylprotein 3-beta-glucuronosyltransferase (EC 2.4.1.135): UDP-glucuronate + Galbeta(1-3)Galbeta(1-4)Xyl-1-O-Ser = UDP + GlcAbeta(1-3)Galbeta(1-3)Galbeta(1-4)Xyl-1-O-Ser
   note: natural substrates
   ids: BRENDA BS407438
- alpha-1,6-mannosyl-glycoprotein 2-beta-N-acetylglucosaminyltransferase (EC 2.4.1.143): UDP-GlcNAc + alpha-D-Man-(1->6)-[alpha-D-Man-(1->3)]-beta-D-Man(1->4)-beta-D-GlcNAc-(1->4)-D-GlcNAc = UDP + beta-D-GlcNAc-(1->2)-alpha-D-Man-(1->6)-[alpha-D-Man-(1->3)]-beta-D-Man-(1->4)-beta-D-GlcNAc-(1->4)-D-GlcNAc
   note: natural substrates
   ids: BRENDA BS457304
- beta-1,3-galactosyl-O-glycosyl-glycoprotein beta-1,3-N-acetylglucosaminyltransferase (EC 2.4.1.146): UDP-N-acetyl-D-glucosamine + beta-D-galactosyl-1,3-(N-acetyl-D-glucosaminyl-1,6)-N-acetyl-D-galactosaminyl-R = UDP + N-acetyl-beta-D-glucosaminyl-1,3-beta-D-galactosyl-1,3-(N-acetyl-D-glucosaminyl-1,6)-N-acetyl-D-galactosaminyl-R
   note: natural substrates, generic
   ids: BRENDA BS355161
- lactosylceramide beta-1,3-galactosyltransferase (EC 2.4.1.179): UDP-galactose + D-galactosyl-1,4-beta-D-glucosyl-glycolipid = UDP + D-galactosyl-1,3-beta-D-galactosyl-1,4-beta-D-glucosyl-glycolipid
   note: natural substrates, generic
   ids: BRENDA BS370466
- alpha-1,6-mannosyl-glycoprotein 6-beta-N-acetylglucosaminyltransferase (EC 2.4.1.155): UDP-N-acetyl-D-glucosamine + N-acetyl-D-glucosaminyl-1,2-alpha-D-mannosyl-1,3(6)-(N-acetyl-D-glucosaminyl-1,2-alpha-D-mannosyl-1,6(3))-beta-D-mannosyl-1,4-N-acetyl-D-glucosaminyl-R = UDP + N-acetyl-D-glucosaminyl-1,2-(N-acetyl-D-glucosaminyl-1,6)-1,2-alpha-D-mannosyl-1,3(6)-(N-acetyl-D-glucosaminyl-1,2-alpha-D-mannosyl-1,6(3))-beta-D-mannosyl-1,4-N-acetyl-D-glucosaminyl-R
   note: natural substrates, generic
   ids: BRENDA BS355367
- O-fucosylpeptide 3-beta-N-acetylglucosaminyltransferase (EC 2.4.1.222): [Notch]-fucose + UDP-alpha-D-N-acetylglucosamine = [Notch]-(3-O-beta-D-N-acetylglucosaminyl)fucose + UDP
   note: natural substrates
   ids: BRENDA BS422146
- [Skp1-protein]-hydroxyproline N-acetylglucosaminyltransferase (EC 2.4.1.229): UDP-N-acetyl-alpha-D-glucosamine + [Skp1-protein]-trans-4-hydroxy-L-proline = UDP + [Skp1-protein]-O-(N-acetyl-alpha-D-glucosaminyl)-trans-4-hydroxy-L-proline
   note: natural substrates, protein
   ids: BRENDA BR47652
- acetylgalactosaminyl-O-glycosyl-glycoprotein beta-1,3-N-acetylglucosaminyltransferase (EC 2.4.1.147): UDP-N-acetyl-alpha-D-glucosamine + O3-[N-acetyl-alpha-D-galactosaminyl]-L-threonyl/L-seryl-[protein] = UDP + O3-[N-acetyl-beta-D-glucosaminyl-(1->3)-N-acetyl-alpha-D-galactosaminyl]-L-threonyl/L-seryl-[protein]
   note: natural substrates
   ids: BRENDA BR47513
- glucuronosyl-galactosyl-proteoglycan 4-alpha-N-acetylglucosaminyltransferase (EC 2.4.1.223): UDP-N-acetyl-D-glucosamine + beta-D-glucuronosyl-(1-3)-beta-D-galactosyl-(1-3)-beta-D-galactosyl-(1-4)-beta-D-xylosyl-proteoglycan = UDP + alpha-N-acetyl-D-glucosaminyl-(1-4)-beta-D-glucuronosyl-(1-3)-beta-D-galactosyl-(1-3)-beta-D-galactosyl-(1-4)-beta-D-xylosyl-proteoglycan
   note: natural substrates, generic
   ids: BRENDA BS354617
- beta-1,3-galactosyl-O-glycosyl-glycoprotein beta-1,3-N-acetylglucosaminyltransferase (EC 2.4.1.146): UDP-N-acetyl-alpha-D-glucosamine + 3-O-{beta-D-galactosyl-(1->3)-[N-acetyl-beta-D-glucosaminyl-(1->6)]-N-acetyl-alpha-D-galactosaminyl}-L-seryl/threonyl-[protein] = UDP + 3-O-{N-acetyl-beta-D-glucosaminyl-(1->3)-beta-D-galactosyl-(1->3)-[N-acetyl-beta-D-glucosaminyl-(1->6)]-N-acetyl-alpha-D-galactosaminyl}-L-seryl/threonyl-[protein]
   note: natural substrates
   ids: BRENDA BR47527
- beta-1,3-galactosyl-O-glycosyl-glycoprotein beta-1,6-N-acetylglucosaminyltransferase (EC 2.4.1.102): UDP-N-acetyl-alpha-D-glucosamine + O3-[beta-D-galactosyl-(1->3)-N-acetyl-alpha-D-galactosaminyl]-L-seryl/threonyl-[protein] = UDP + O3-{beta-D-galactosyl-(1->3)-[N-acetyl-beta-D-glucosaminyl-(1->6)]-N-acetyl-alpha-D-galactosaminyl}-L-seryl/threonyl-[protein]
   note: natural substrates
   ids: BRENDA BR47526
- poly(ribitol-phosphate) beta-N-acetylglucosaminyltransferase (EC 2.4.1.355): UDP-N-acetyl-D-glucosamine + polyribitol phosphate = UDP + N-acetyl-beta-D-glucosaminyl-polyribitol phosphate
   note: natural substrates, generic
   ids: BRENDA BS442587
- undecaprenyldiphospho-muramoylpentapeptide beta-N-acetylglucosaminyltransferase (EC 2.4.1.227): UDP-N-acetylglucosamine + Mur2Ac(oyl-L-Ala-gamma-D-Glu-L-Lys-D-Ala-D-Ala)-diphosphoundecaprenol = UDP + N-acetylglucosamine-(1-4)-Mur2Ac(oyl-L-Ala-gamma-D-Glu-L-Lys-D-Ala-D-Ala)-diphosphoundecaprenol
   note: natural substrates
   ids: BRENDA BS322499
- N-acetyl-beta-D-glucosaminide beta-(1,3)-galactosyltransferase (EC 2.4.1.86): UDPgalactose + N-acetyl-D-glucosaminyl-1,3-beta-D-galactosyl-1,4-D-glucosylceramide = UDP + 1,4-beta-D-galactosyl-N-acetyl-D-glucosaminyl-1,3-beta-D-galactosyl-1,4-D-glucosylceramide
   note: natural substrates, generic
   ids: BRENDA BS356195
- galactosylxylosylprotein 3-beta-galactosyltransferase (EC 2.4.1.134): UDP-galactose + 4-beta-D-galactosyl-O-beta-D-xylosylprotein = UDP + beta-D-galactosyl-1,3-beta-D-galactosyl-1,4-beta-D-xylosylprotein
   note: natural substrates
   ids: BRENDA BS370427
- N-acetyllactosaminide beta-1,6-N-acetylglucosaminyltransferase (EC 2.4.1.150); GlcNAc-beta-1,3-Gal beta-1,6-N-acetylglucosaminyltransferase (distally acting) (EC 2.4.1.386): UDP-N-acetyl-alpha-D-glucosamine + beta-D-GlcNAc-(1->3)-beta-D-Gal-(1->4)-beta-D-GlcNAc-R = UDP + beta-D-GlcNAc-(1->3)-[beta-D-GlcNAc-(1->6)]-beta-D-Gal-(1->4)-beta-D-GlcNAc-R
   note: natural substrates
   ids: BRENDA BR53358
- N-acetylglucosaminyldiphosphodolichol N-acetylglucosaminyltransferase (EC 2.4.1.141): N-acetyl-D-glucosaminyl-diphosphodolichol + UDP-glucuronic acid = D-glucuronyl-1,4-N-acetyl-D-glucosaminyl-diphosphodolichol + UDP
   note: natural substrates, polymer
   ids: BRENDA BS356103
- alpha-1,6-mannosyl-glycoprotein 4-beta-N-acetylglucosaminyltransferase (EC 2.4.1.201): UDP-N-acetyl-D-glucosamine + N-acetyl-D-glucosaminyl-1,6-beta-D-(N-acetylglucosaminyl-1,2)-beta-D-mannosyl-R = UDP + N-acetyl-D-glucosaminyl-1,6-beta-D-(N-acetylglucosaminyl-1,2-beta)-(N-acetyl-D-glucosaminyl-1,4)-beta-D-mannosyl-R
   note: natural substrates, generic
   ids: BRENDA BS355072
- rhamnogalacturonan I galactosyltransferase (EC 2.4.1.375): UDP-alpha-D-galactose + pectic rhamnogalacturonan I = UDP + 1,4-beta-galactan side chains in pectic rhamnogalacturonan I
   note: natural substrates, generic
   ids: BRENDA BS454666
- rhamnogalacturonan I galactosyltransferase (EC 2.4.1.375): UDP-alpha-D-galactose + rhamnogalacturonan I = UDP + 1,4-beta-galactan side chains in rhamnogalacturonan I
   note: natural substrates, generic
   ids: BRENDA BS454667
- alpha-dystroglycan glucuronosyltransferase (EC 2.4.1.B80): UDP-alpha-D-glucuronate + alpha-D-xylosyl-(1->3)-[3)-beta-D-glucuronosyl-(1->3)-alpha-D-xylosyl-(1->]n-[O-mannosyl-chain of alpha-dystroglycan] = UDP + beta-D-glucuronosyl-(1->3)-alpha-D-xylosyl-(1->3)-[3)-beta-D-glucuronosyl-(1->3)-alpha-D-xylosyl-(1->]n-[O-mannosyl-chain of alpha-dystroglycan]
   note: natural substrates
   ids: BRENDA BR53152
- alpha-dystroglycan glucuronosyltransferase (EC 2.4.1.B80): UDP-alpha-D-glucuronate + alpha-D-xylosyl-[O-mannosyl-chain of alpha-dystroglycan] = UDP + beta-D-glucuronosyl-(1->3)-alpha-D-xylosyl-[O-mannosyl-chain of alpha-dystroglycan]
   note: natural substrates
   ids: BRENDA BR53151
- N-acetylgalactosaminide beta-1,3-galactosyltransferase (EC 2.4.1.122): UDP-alpha-D-galactose + N-acetyl-alpha-D-galactosaminyl-epidermal growth factor receptor = UDP + beta-D-galactosyl-(1->3)-N-acetyl-alpha-D-galactosaminyl-epidermal growth factor receptor
   note: natural substrates
   ids: BRENDA BS457277
- O-fucosylpeptide 3-beta-N-acetylglucosaminyltransferase (EC 2.4.1.222): UDP-N-acetyl-alpha-D-glucosamine + [protein with EGF-like domain]-3-O-(alpha-L-fucosyl)-(L-serine/L-threonine) = UDP + [protein with EGF-like domain]-3-O-[N-acetyl-beta-D-glucosaminyl-(1->3)-alpha-L-fucosyl]-(L-serine/L-threonine)
   note: natural substrates
   ids: BRENDA BR40565
- kaempferol 3-O-galactosyltransferase (EC 2.4.1.234); NDP-glycosyltransferase (EC 2.4.1.384): UDP-galactose + flavonol = UDP + flavonol 3-O-beta-D-galactoside
   note: natural substrates
   ids: BRENDA BS371204
- flavanone 7-O-glucoside 2''-O-beta-L-rhamnosyltransferase (EC 2.4.1.236): UDP-L-rhamnose + hesperetin 7-O-glucoside = UDP + hesperetin 7-O-[beta-L-rhamnosyl-(1-2)-beta-D-glucoside]
   note: natural substrates
   ids: BRENDA BS374873
- O-fucosylpeptide 3-beta-N-acetylglucosaminyltransferase (EC 2.4.1.222): Notch + UDP-D-GlcNAc = beta-D-glucosaminyl-Notch + UDP
   note: natural substrates
   ids: BRENDA BS375217
- N-acetylgalactosaminyl-proteoglycan 3-beta-glucuronosyltransferase (EC 2.4.1.226): UDP-alpha-D-glucuronate + chondroitin = UDP + beta-D-glucuronosyl-(1,3)-chondroitin
   note: natural substrates, polymer
   ids: BRENDA BS375340
- N-acetyllactosamine synthase (EC 2.4.1.90): UDP-galactose + (beta-1,4-galactan)n = UDP + (beta-1,4-galactan)n+1
   note: natural substrates, generic, polymer
   ids: BRENDA BS375345
- fucosylgalactoside 3-alpha-galactosyltransferase (EC 2.4.1.37): UDP-galactose + alpha-L-fucosyl-(1-2)-D-galactosyl-O-R = UDP + alpha-D-galactosyl-(1-3)-[alpha-L-fucosyl-(1-2)]-D-galactosyl-O-R
   note: natural substrates, generic
   ids: BRENDA BS375347
- lactosylceramide 4-alpha-galactosyltransferase (EC 2.4.1.228): UDP-galactose + beta-D-galactosyl-(1,4)-N-acetyl-beta-D-glucosaminyl-alpha-D-galactosyl-(1,4)-beta-D-glucosylceramide = UDP + alpha-D-galactosyl-(1,4)-beta-D-galactosyl-(1,4)-N-acetyl-beta-D-glucosaminyl-alpha-D-galactosyl-(1,4)-beta-D-glucosylceramide
   note: natural substrates, generic
   ids: BRENDA BS375349
- glucuronosyltransferase (EC 2.4.1.17): 11alpha-hydroxyprogesterone + UDP-glucuronate = UDP + 11alpha-hydroxyprogesterone-11-O-D-glucuronate
   note: natural substrates
   ids: BRENDA BS386038